Organism: Homo sapiens

Receptors in cell-cell communication lists:
- HTR1A (5-hydroxytryptamine receptor 1A): listed by CellPhoneDB v5; Signaling by Serotonin; ligand-receptor
- HTR1B (5-hydroxytryptamine receptor 1B): listed by CellPhoneDB v5; Signaling by Serotonin; ligand-receptor
- HTR1D (5-hydroxytryptamine receptor 1D): listed by CellPhoneDB v5; Signaling by Serotonin; ligand-receptor
- HTR1E (5-hydroxytryptamine receptor 1E): listed by CellPhoneDB v5; Signaling by Serotonin; ligand-receptor
- HTR1F (5-hydroxytryptamine receptor 1F): listed by CellPhoneDB v5; Signaling by Serotonin; ligand-receptor
- HTR2A (5-hydroxytryptamine receptor 2A): listed by CellPhoneDB v5; Signaling by Serotonin; ligand-receptor
- HTR2B (5-hydroxytryptamine receptor 2B): listed by CellPhoneDB v5; Signaling by Serotonin; ligand-receptor
- HTR2C (5-hydroxytryptamine receptor 2C): listed by CellPhoneDB v5; Signaling by Serotonin; ligand-receptor
- HTR3A+HTR3B+HTR3C+HTR3D+HTR3E: listed by CellPhoneDB v5; Signaling by Serotonin; ligand-receptor
- HTR4 (5-hydroxytryptamine receptor 4): listed by CellPhoneDB v5; Signaling by Serotonin; ligand-receptor
- HTR5A (5-hydroxytryptamine receptor 5A): listed by CellPhoneDB v5; Signaling by Serotonin; ligand-receptor
- HTR6 (5-hydroxytryptamine receptor 6): listed by CellPhoneDB v5; Signaling by Serotonin; ligand-receptor
- HTR7 (5-hydroxytryptamine receptor 7): listed by CellPhoneDB v5; Signaling by Serotonin; ligand-receptor

Ligand: 5-HT (made or released through TPH2+SLC18A2)